Pathway figure: Artesunate-loaded thermosensitive chitosan hydrogel promotes osteogenesis of maxillary tooth extraction through regulating T lymphocytes in type 2 diabetic rats
Paper: Artesunate-loaded thermosensitive chitosan hydrogel promotes osteogenesis of maxillary tooth extraction through regulating T lymphocytes in type 2 diabetic rats. Jinghong Luo, et al. BMC Oral Health. 2024;24(NA). PMC10953264, F8
Text mining of the figure suggests these Homo sapiens genes: NELFCD, TRAF6, NFKB1, NFATC1, TNF, IL2, IL4, IL13, BTF3P11, TNFRSF11B, TNFSF11, TNFRSF11A

Caption: Illustration of the proposed mechanism of ART-loaded TCH promoted osteogenesis and restrains local T lymphocytes immune through suppressing MAPKs pathway in T2DM tooth extraction sockets
